Building bone to reverse osteoporosis and repair fractures
Building bone to reverse osteoporosis and repair fractures. Sundeep Khosla, et al. J Clin Invest. 2008 Feb 1;118(2):421-428. PMC2214701, Figure 2

Osteoblasts are derived from multipotent mesodermal or neural crest progenitors. Activation of the canonical (ca) Wnt signaling pathway, manifest through β-catenin stabilization, prevents the formation of cartilage (chondrogenesis). Wnt10b prevents adipogenesis (). The canonical Wnt signaling pathway promotes survival of all cells of the osteoblast lineage and induces the proliferation of preosteoblasts. +, canonical Wnt signaling promotes the process; –, canonical Wnt signaling inhibits the process; AP, alkaline phosphatase; Cola1, collagen α1; DMP1, dentin matrix protein 1; OCN, osteocalcin; Osx, osterix; PTHR, receptor for PTH.

Candidate Homo sapiens genes, from OCR of the figure and alias matching: DMP1, TNFSF11, PTHLH, BGLAP
